Automatic matches of the figure's words to Mus musculus gene names (unchecked): fa, Tag, Nlrp3

Caption: Fatty- acids, glucose and ketone bodies are internalized through surface receptors and can be metabolized into acetyl-CoA through β-oxidation, glycolysis or ketolysis, respectively. In the mitochondria, acetyl-CoA enters the citric acid cycle (TCA) and generates energy in the form of ATP, through the electron transport chain (ETC) during oxidative phosphorylation. Acetyl-CoA also acts as a precursor for production of the anti-inflammatory ketone body, BHB. Alternatively, fatty-acids can enter the non-oxidative pathway to generate lipid byproducts by providing fatty-acid (FA)-CoA as a precursor for ceramides and downstream sphingolipids, or for the synthesis of diacylglycerides (DAG) to generate triglycerides (TAG) and lipid mediators such as arachidonic, eicosapentaeinoic or docosahexaenoic acid. Nlrp3 activation requires two signals; signal 1 is TLR stimulation that triggers transcription of pro-IL1β for caspase-1 cleavage. Signal 2 is a damage associated molecular pattern (DAMP) such as uric acid or ceramide which causes inflammasome aggregation. Increases in reactive oxygen species (ROS) and phagocytosis with lysosomal disruption are known to mediate the activation of Nlrp3. Inflammasome aggregation causes the release of active IL-1β, which drives sterile inflammation and metabolic dysregulation. NEFA: Non-esterified fatty acid; TLR: toll like receptor;
Paper: Regulation of Nlrp3 inflammasome by dietary metabolites. Christina Camell, et al. Semin Immunol. ;27(5):334-342. PMC4821737, Figure 1
Pathway figure: Regulation of Nlrp3 inflammasome by dietary metabolites
